Pathway figure: Predicting 3D Structure, Cross Talks, and Prognostic Significance of KLF9 in Cervical Cancer
Paper: Predicting 3D Structure, Cross Talks, and Prognostic Significance of KLF9 in Cervical Cancer. Sadia Safi, et al. Front Oncol. 2021;11:797007. PMC8761731, F11
Possible Homo sapiens genes, matched automatically to the figure's text: RHO, STAT3, TPD52, PGR, KLF9, MDM2
Possible Mus musculus genes, matched automatically to the figure's text: Rho, Rhoa, Stat3, Myc, Tpd52, Pgr, Klf9, Mdm2, ras

Caption: Pathway showing the correlations between TPD52, KLF9, miR-223, and PKCϵ.
